VitD3-VDR-RXRA (Vitamin D3 (calciol) VDR-RXRA)
Signalling relations curated in SPIKE. Organism: Homo sapiens.
FEBS Letters 581 (2007) 1800-1804

The complex bins and activates the vitamin D responsive element in the promoter of PLD1

Complex with members: calciol, VDR, RXRA
Downstream: VitD3-VDR-RXRA activates (+) PLD1 by transcription regulation [Kikuchi 2007, PMID 17433303]